Pathway: 1-deoxy-D-xylulose 5-phosphate biosynthesis
Organism: Brucella anthropi (strain ATCC 49188 / DSM 6882 / CCUG 24695 / JCM 21032 / LMG 3331 / NBRC 15819 / NCTC 12168 / Alc 37) (Ochrobactrum anthropi)

Class: Metabolic intermediate biosynthesis

Sub-pathway: 1-deoxy-D-xylulose 5-phosphate from D-glyceraldehyde 3-phosphate and pyruvate
Step 1 of 1: 1-deoxy-D-xylulose-5-phosphate synthase, gene dxs (Oant_0547), UniProt A6WWC4, EC 2.2.1.7
  D-glyceraldehyde 3-phosphate + pyruvate + H(+) = 1-deoxy-D-xylulose 5-phosphate + CO2 [RHEA:12605]
  Cofactors: Mg(2+), thiamine diphosphate
  Function: Catalyzes the acyloin condensation reaction between C atoms 2 and 3 of pyruvate and glyceraldehyde 3-phosphate to yield 1-deoxy-D-xylulose-5-phosphate (DXP).
  Evidence for the pathway: by sequence model
